Ikbkb (MGI:MGI:1338071)
GO-CAM causal activity model. Organism: Mus musculus.

Annotated activities:
- Ikbkb has IkappaB kinase activity; input Nedd4l [direct assay: PMID 18981174]
- Ikbkb acts causally upstream of or within B cell homeostasis [mutant phenotype: PMID 12235208]
- Ikbkb acts causally upstream of or within I-kappaB phosphorylation [author statement supported by traceable reference: PMID 9597130]
- Ikbkb acts causally upstream of or within positive regulation of cation channel activity [genetic interaction: PMID 18981174]
- Ikbkb acts causally upstream of or within positive regulation of DNA-templated transcription [sequence orthology: PMID 15790681]
- Ikbkb acts causally upstream of or within positive regulation of sodium ion transport [genetic interaction: PMID 18981174]
- Ikbkb has protein binding; input Chuk; occurs in keratinocyte; occurs in skin [physical interaction: PMID 17041603]
- Ikbkb has protein binding; input Rassf2 [physical interaction: PMID 22227519]
- Ikbkb has protein kinase activity [direct assay: PMID 15684432]
- Ikbkb has scaffold protein binding [sequence orthology: PMID 23776175]
Other statements:
- Ikbkb (located in cytoplasm) [author statement supported by traceable reference: PMID 9597130]